Pathway figure: Wnt signaling pathway involved in SPN
Paper: Identification of potential biomarkers to differentially diagnose solid pseudopapillary tumors and pancreatic malignancies via a gene regulatory network. Pengping Li, et al. J Transl Med. 2015;13:361. PMC4650856, F4
Candidate Homo sapiens genes, from OCR of the figure and alias matching: CDH1, CTNND1, AMACR, CTNNB1, LEF1, TCF7, SMAD3

Caption: Wnt signaling pathway involved in SPN. Genes in box were found to be deregulated in the Wnt signaling pathway
